ARHGEF40: pathway-derived functional interactions
Reactome functional interaction network. Organism: Homo sapiens.

- ARHGEF40 acts on [catalysis] RHOC.